hsa-miR-6848-3p
Homo sapiens, miRTarBase

Content: experimentally tested microRNA to target interactions; genes are those of the organism named

Weak evidence from HITS-CLIP, PMID 19536157 (18):
BKGD C19orf47 CRAMP1 KLHL36 LYRM7 MOGAT1 NDUFV3 NEK8 PSMB2 SIRPB2 SKOR1 SMG1 STK24 SV2B TFAP2B ULK2 ZCCHC8 ZNF669

Weak evidence from HITS-CLIP, PMID 21572407 (5):
VHLL, PRXL2A, DVL3, FANCC, ZNF432

Weak evidence from HITS-CLIP, PMID 22927820 (3):
- F2R (coagulation factor II thrombin receptor)
- NT5C2 (5'-nucleotidase, cytosolic II)
- ZSCAN2 (zinc finger and SCAN domain containing 2)

Weak evidence from HITS-CLIP, PMID 23313552 (17):
ATP1B3 ATP6AP1 BACE2 CDK9 CFAP107 ENAH ERBIN HEATR5A IYD LARS1 MAP4K2 MRPL37 NIP7 ORMDL2 TRAT1 TRPM7 VMA12

Weak evidence from HITS-CLIP, PMID 23824327 (136):
ABL2, XIAP, NUP62, SLC35F5, PARP2, NIPAL3, SLC4A1, ZNF554, WNT7B, PBOV1, GCLM, HRH4, TXNRD3, ERVMER34-1, FAXC, SCIMP, HFE, DNAAF10, ATXN3, SGK3, LRPAP1, ARPC2, C22orf39, MTRNR2L5, FAM9B,
WDR91, SLC28A1, SPPL3, TOMM40, KLB, SLC35F6, SEC14L4, KLHDC8A, YIPF4, ENSA, LZIC, PIGO, RSBN1L, NFKBID, MPV17L, CHCHD5, LRRD1, KIR3DX1, PSMD1, RRAGC, SH3D19, POLR3A, CCNI, BLOC1S6, HAUS2,
RABGAP1L, ZNF285, MOB4, MSRB3, PHLDA3, POLM, TLR6, TRIM65, STOML1, CHCT1, TRMT10C, UBN2, PPP1R3B, SMCR8, C8orf44-SGK3, IRGQ, RHCG, NPHP3, ZNF786, MYO5A, KIF1B, AOPEP, HM13, TMEM132B, MRPS10,
CWF19L1, CD96, DEGS1, ZMAT4, MMAB, DCUN1D2, GLTP, MYADM, LIPG, FGFR1OP2, OSTF1, TTPAL, SHE, HYCC2, DDX19B, RNF19B, TAS2R5, NIFK, TIMM10, LMOD3, CAPZA2, CYCS, HES2, ISG20L2, ALDOA,
TMEM154, YME1L1, PCBD2, UQCRB, ZMYM1, PRR13, APOBEC3A, MYO6, SGSM1, NPHP1, WDR5B, CHST3, SS18L1, TSPYL1, BCL2L15, ZNF576, GRID1, HSPE1-MOB4, KIF1C, MAN2A2, PLIN3, LMBR1L, TIMM29, EIF4E, FBXL2,
C20orf144, ZNF34, AGO3, MCTS1, CCN6, ABHD15, CCDC69, ICA1L, TTC31, SGTB, CYTIP

Weak evidence from HITS-CLIP, PMID 27418678 (4):
- PIAS2 (protein inhibitor of activated STAT 2)
- POU2F2 (POU class 2 homeobox 2)
- ZNF584 (zinc finger protein 584)
- ZNF446 (zinc finger protein 446)

Weak evidence from PAR-CLIP, HITS-CLIP, PMID 21572407 (1):
NUCB1

Weak evidence from PAR-CLIP, PMID 20371350 (2):
MTMR3 C11orf24

Weak evidence from PAR-CLIP, PMID 21572407 (3):
ZNF585B, SUMO2, YIPF6

Weak evidence from PAR-CLIP, PMID 22012620 (10):
PPIC, UBA5, CYP20A1, POU5F1B, CHRNB1, VN1R1, SLC25A16, CNGB1, OMD, CRISPLD2

Weak evidence from PAR-CLIP, PMID 22100165 (1):
CACNG8

Weak evidence from PAR-CLIP, PMID 22291592 (2):
DUSP18, RNF213

Weak evidence from PAR-CLIP, PMID 23446348 (12):
NAA50, TRIM72, H2AC20, SRSF10, SBNO1, UBA2, ATCAY, ZNF665, ORAI2, NLGN4X, FBXO17, ABRAXAS1

Weak evidence from PAR-CLIP, PMID 23592263 (7):
- NR1D2 (nuclear receptor subfamily 1 group D member 2)
- PCSK2 (proprotein convertase subtilisin/kexin type 2)
- IFRD1 (interferon related developmental regulator 1)
- CCND1 (cyclin D1)
- KLF10 (KLF transcription factor 10)
- RCSD1 (RCSD domain containing 1)
- CELF1 (CUGBP Elav-like family member 1)

Weak evidence from PAR-CLIP, PMID 26701625 (4):
- ZNF704 (zinc finger protein 704)
- TPM3 (tropomyosin 3)
- VASH1 (vasohibin 1)
- MTSS2 (MTSS I-BAR domain containing 2)
